Curated chemical-gene interactions, Comparative Toxicogenomics Database
Organism: Sus scrofa

Effects on cell and tissue processes:
- [deoxynivalenol affects regulation of cellular metabolic process] which results in decreased abundance of the compound, in Intestinal Mucosa, Cell Line (PMID 35307453)

Compound: 12-keto-5,8,11,13-eicosatetraenoic acid (MeSH C054994)
